Caption: Schematic representation of the effect of C19 on the activation of KRAS4b and oncogenic KRAS4b signaling. C19 significantly reduces cellular proliferation by inhibition of the Erk and p38 pathway, and induces apoptosis by inhibiting Akt activation
Paper: The small organic molecule C19 binds and strengthens the KRAS4b-PDEδ complex and inhibits growth of colorectal cancer cells in vitro and in vivo. Pedro Cruz-Nova, et al. BMC Cancer. 2018;18:1056. PMC6211466, F8
Pathway figure: The effect of C19 on the activation of KRAS4b and oncogenic KRAS4b signaling
